trans oct-2-enoyl-[acp] 

Organism: Escherichia coli K-12
Cofactors: NAD

Subunits:
Acyl carrier protein (acpP, UniProt P0A6A8). Carrier of the growing fatty acid chain in fatty acid biosynthesis.
Enoyl-[acyl-carrier-protein] reductase [NADH] (fabI, UniProt P0AEK4), 4 copies, EC 1.3.1.9. Involved in enoyl-[acyl-carrier-protein] reductase (NADH) activity. Acyl-[acyl-carrier-protein] + NAD(+) = trans- 2,3-dehydroacyl-[acyl-carrier-protein] + NADH.